Relations of Homo sapiens EIF4E1B in Comparative Toxicogenomics Database, through Pathway Commons

EIF4E1B is affected by (+)-catechin [PMID 24763279]; aflatoxin B1 [PMID 30157460]; benzo[a]pyrene [PMID 27901495]; valproic acid [PMID 29154799].